Pathway figure: Model showing association of PAX5, CD19, CD3, p53, Ras, Raf, MAPK and Zap70 in B-cell and T-cell type non-Hodgkin's lymphoma
Paper: Level of PAX5 in differential diagnosis of non-Hodgkin's lymphoma. Brij Bharti, et al. Indian J Med Res. 2016 May;143(Suppl 1):S23-S31. PMC5080925, F6
Candidate Homo sapiens genes, from OCR of the figure and alias matching: CD19, PAX5, ZAP70

Caption: A model showing association of PAX5, CD19, CD3, p53, Ras, Raf, MAPK and Zap70 in B-cell and T-cell type non-Hodgkin's lymphoma. The (+) sign indicates the positive relationship and (?) indicates presumed relationship. Non-Hodgkin's lymphoma affects B- and T-cell types by modulating their specific markers. In B-cell CD19, PAX5 and p53 expression upregulated whereas in T-cell CD3 may have a role in the upregulation of ZAP70, Ras, Raf and MAPK. PAX5 positively regulates expression of ZAP70 and ZAP70 might be a regulatory point of non-Hodgkin's lymphoma by Ras-Raf dependent pathway. Increased p53 and PAX5 levels induce apototosis which is also supported by upregulation of HIF1A and LDH. PAX5, paired box gene 5; CD19, cluster of differentiation 19; ZAP70, zeta chain of T cell receptor associated protein kinase 70; RAF, rapidly accelerated fibrosarcoma kinase; RAS, rat sarcoma GTPase family; p53, tumour protein 53; MAPK, mitogen-activated protein kinase; HIF1A, Hypoxia-inducible factor 1-alpha; LDH, lactate dehydrogenase.
